Reaction: Glutamate + 3-Cyano-L-alanine <-> H2O + CO2 + gamma-Glutamyl-beta-aminopropiononitrile (SABIO-RK)